KLRF1
Organism: Homo sapiens
Identifier: Q9NZS2
Protein name: Killer cell lectin-like receptor subfamily F member 1

Regulation collected from pathway and interaction resources:
- CLEC2B (C-type lectin domain family 2 member B) acts on KLRF1 [CellPhoneDB, CellTalkDB, ICELLNET, LRdb, connectomeDB2020; PMID 24223577, 17057721]

Intercellular roles and location: adhesion, cell adhesion, cell surface, cell surface ligand, extracellular, intracellular, plasma membrane, plasma membrane transmembrane, receptor, transmembrane, transmembrane predicted